antimycin
organism not stated, Comparative Toxicogenomics Database, MeSH C032456

Antimycin results in increased expression of mRNA:
- MIR210 (PMID 23579275)

Interactions in context:
- antimycin inhibits the reaction [TNF protein results in increased phosphorylation of NFKBIA protein] (PMID 16863996)

Effects on cell and tissue processes:
- antimycin promotes the reaction [TNF protein results in increased apoptotic process], in Hepatocytes, Cells, Cultured (PMID 16863996)
- antimycin results in increased cell population proliferation, in Stem Cells (PMID 23579275)
